MNXR121848: RXN-6425.c

Reaction: 1,5-diazabicyclo[4.3.0]nonane (MNXM13849) + H(+) (MNXM1) = 1-(3-aminopropyl)pyrrolinium (MNXM9552)
Mass and charge balanced.

The same reaction in each source database:
- MetaCyc RXN-6425: 1-(3-aminopropyl)-pyrrolinium => H+ + 1,5-diazabicyclononane
- ModelSEED rxn24159 (RXN-6425.c): 1-(3-aminopropyl)-pyrrolinium = H+ + 1,5-diazabicyclononane
